MNXR175308: aminoacyl-tRNA hydrolase

Reaction: N-Substituted-Amino-Acids (MNXM587854) + tRNA-Holder (MNXM722275) = N-Substituted-Aminoacyl-tRNA (MNXM740053) + H2O (WATER)
Not balanced or not checked.
Compounds:
- N-Substituted-Amino-Acids (MNXM587854; seedM:cpd27605), C2H3NO2*2, charge 0, SMILES [*][NH2+]C([*])C(=O)[O-]
- tRNA-Holder (MNXM722275; seedM:cpd28567), C15H21O19P3*5, charge -3, SMILES [*]O[C@H]1[C@@H](O)[C@H]([*])O[C@@H]1COP(=O)([O-])O[C@H]1[C@@H](O)[C@H]([*])O[C@@H]1COP(=O)([O-])O[C@H]1[C@@H](O)[C@H]([*])O[C@@H]1COP(=O)([O-])O[*]
- N-Substituted-Aminoacyl-tRNA (MNXM740053; seedM:cpd27606), C30H36N12O22P3*3, charge -2, SMILES [*][NH2+]C([*])C(=O)O[C@@H]1[C@H](O)[C@@H](COP(=O)([O-])O[C@H]2[C@@H](O)[C@H](N3C=CC(N)=NC3=O)O[C@@H]2COP(=O)([O-])O[C@H]2[C@@H](O)[C@H](N3C=CC(N)=NC3=O)O[C@@H]2COP(=O)([O-])O[*])O[C@H]1N1C=NC2=C(N)N=CN=C21
- H2O (WATER; mnx:WATER), H2O, charge 0, SMILES [H]O[H]
EC numbers: 3.1.1.29 (peptidyl-tRNA hydrolase)

The same reaction in each source database:
- ModelSEED rxn19162 (aminoacyl-tRNA hydrolase; AMINOCYL-TRNA-HYDROLASE-RXN.c; N-substituted aminoacyl transfer RNA hydrolase; aminoacyl-tRNA aminoacylhydrolase; aminoacyl-transfer ribonucleate hydrolase; peptidyl-tRNA hydrolase): H2O + N-Substituted-Aminoacyl-tRNA = N-Substituted-Amino-Acids + tRNA-Holder
